Pathway figure: Canonical WNT signaling pathway
Paper: Methylation-Mediated Molecular Dysregulation in Clinical Oral Malignancy. Rebecca Towle, et al. J Oncol. 2012;2012:170172. PMC3356707, Figure 1
Text mining of the figure suggests these Homo sapiens genes: CER1, VANGL1, LRP6, LRP5, APC, CTNNB1, CHD8, SOX17, NLK

Caption: An overview of the canonical WNT signaling pathway. Genes highlighted in this paper as implicated in OSCC are shaded grey. Gene interactions are shown as activating (arrows) or inhibiting (blocked arrows). Boxes indicate processes that will ultimately be influenced by WNT signaling. Solid lines represent direct interactions and dashed lines indicate indirect effects. Lines connecting genes represent binding or association interactions. Complexes are represented by ovals that overlap.
